Relations of Homo sapiens estrone in HumanCyc, through Pathway Commons
The pairs below are inferred automatically from reactions and complexes. Any citations are for those, not for the pair itself.

estrone is produced from 17beta-estradiol [PMID 8099587, 9783542, 12697717, 12943747, 17067289, 19027824 and 3 more].
estrone is used to produce adenosine 3',5'-bismonophosphate(4-) [PMID 7678732, 7779757, 8185618, 11535246]; estrone 3-sulfate(1-) [PMID 8185618, 11535246].
estrone reacts with 3'-phosphonato-5'-adenylyl sulfate(4-) [PMID 7678732, 7779757, 8185618, 11535246].